Possible Homo sapiens genes, matched automatically to the figure's text: BDNF, GAP43, NEUROD1, CTNNB1

Caption: Key gene-level changes following electrical stimulation. (left panel) In neurons, electrical stimulation triggers Ca2+ influx through VGCCs, activating the transcription factor CREB, which upregulates neuroregeneration-associated genes such as BDNF and GAP43. (right panel) In NSCs, electrical stimulation activates the PI3K/Akt/GSK-3β signaling pathway, upregulating proneural factors (NeuroD1, Ascl1) and downregulating the Notch effector Hes1 via β-catenin nuclear translocation
Paper: Electrical Microenvironment Reconstruction and the Application of Biomaterials in Spinal Cord Injury. Jie Zhang, et al. J Funct Biomater. 2026 Apr;17(4). PMC13117634, F3
Pathway figure: Key gene-level changes following electrical stimulation
